Ortholog: TATA-binding protein-associated factor
KEGG ortholog K15192
Symbol: BTAF1, MOT1
EC: 5.6.2.-

Functional classification:
KEGG Orthology (KO) > Brite Hierarchies > Protein families: genetic information processing > Transcription machinery
Transcription machinery > Eukaryotic type > RNA polymerase II system > Other transcription-related factors > Others

Genes in model organisms:
Homo sapiens (human): BTAF1
Mus musculus (house mouse): Btaf1
Drosophila melanogaster (fruit fly): Hel89B
Caenorhabditis elegans (nematode): btf-1
Saccharomyces cerevisiae (budding yeast): MOT1
Arabidopsis thaliana (thale cress): RGD3
Rattus norvegicus (rat): Btaf1
Danio rerio (zebrafish): btaf1
Schizosaccharomyces pombe (fission yeast): mot1
Oryza sativa japonica (Japanese rice): 4328386

References:
Dasgupta A et al. Mot1 activates and represses transcription by direct, ATPase-dependent mechanisms. Proc Natl Acad Sci U S A 99:2666-71 (2002) doi:10.1073/pnas.052397899
